Proposed mechanism by which V8 induces apoptotic cell death in human multiple myeloma RPMI 8226 cells
V8 induces apoptosis and the endoplasmic reticulum stress response in human multiple myeloma RPMI 8226 cells via the PERK-eIF2α-ATF4 signaling pathway. Yaping Zhong, et al. Oncol Lett. 2016 Oct;12(4):2702-2709. PMC5038883, F6

Proposed mechanism by which V8 induces apoptotic cell death in human multiple myeloma RPMI 8226 cells. V8 activates the PERK-eIF2α-ATF4-CHOP axis of ER stress signaling. Increasing the expression of PERK, eIF2α, ATF4 and CHOP promotes the expression of Bcl-2 and Bcl-XL in mitochondria. Activation of the mitochondrial apoptosis pathway induces the upregulation of Bax/Bid, and the release of cytochrome c into cytoplasm. This increases the activity of caspase-9/8/3 and leads to cell apoptosis. V8, 8, 7-{4-[Bis-(2-hydroxyethyl)-amino]-butoxy}-5-hydroxy-8-methoxy-2-phenylchromen-4-one; ER, endoplasmic reticulum; PERK, protein kinase RNA-like endoplasmic reticulum kinase; eIF2α, eukaryotic initiation factor 2α; ATF4, activating transcription factor 4; CHOP, C/EBP homologous protein; Bcl, B-cell lymphoma; Bcl-XL, Bcl-extra large; Bax, Bcl-2-like protein 4; Bid, BH3 interacting domain death agonist.

Possible Homo sapiens genes, matched automatically to the figure's text: EIF2A, ATF4, BID, BAX
